Fermt2 (MGI:MGI:2385001)
GO-CAM causal activity model. Organism: Mus musculus.

Annotated activities:
- Fermt2 has actin filament binding; occurs in fibroblast [direct assay: PMID 16876785]
- Fermt2 has actin filament binding; occurs in keratinocyte [direct assay: PMID 16876785]
Other statements:
- Fermt2 (located in focal adhesion) [sequence orthology: PMID 29162887]
- Fermt2 (located in stress fiber (part of fibroblast)) [direct assay: PMID 16876785]
- Fermt2 (located in stress fiber (part of keratinocyte)) [direct assay: PMID 16876785]